Carbon Dioxide
Rattus norvegicus, Comparative Toxicogenomics Database, MeSH D002245

Carbon Dioxide results in increased expression of protein:
- Akt1, Bcl2, Il2 (PMID 37661366)

Carbon Dioxide results in increased expression of mRNA:
- Il2 (PMID 37661366)
- Tpi1 (PMID 14762718)

Carbon Dioxide results in increased secretion of protein:
- Calca (PMID 18052948)

Carbon Dioxide results in increased activity of protein:
- Trpa1 (PMID 20881114)

Interactions in context:
- 3-n-butylphthalide promotes the reaction [Carbon Dioxide results in increased expression of AKT1 protein] (PMID 37661366)
- 3-n-butylphthalide promotes the reaction [Carbon Dioxide results in increased expression of BCL2 protein] (PMID 37661366)
- ifenprodil inhibits the reaction [[Oxygen deficiency co-treated with Carbon Dioxide] results in decreased expression of BDNF protein] (PMID 24718106)
- Lovastatin inhibits the reaction [[Oxygen deficiency co-treated with Carbon Dioxide] results in decreased expression of BDNF protein] (PMID 24718106)
- [Oxygen deficiency co-treated with Carbon Dioxide] results in decreased expression of BDNF protein (PMID 24718106)
- Carbon Dioxide inhibits the reaction [Capsaicin results in increased secretion of CALCA protein] (PMID 18052948)
- Carbon Dioxide inhibits the reaction [Potassium Chloride results in increased secretion of CALCA protein] (PMID 18052948)
- Carbon Dioxide inhibits the reaction [S-Nitroso-N-Acetylpenicillamine results in increased secretion of CALCA protein] (PMID 18052948)
- ifenprodil inhibits the reaction [[Oxygen deficiency co-treated with Carbon Dioxide] results in increased expression of CAMK2B protein] (PMID 24718106)
- Lovastatin inhibits the reaction [[Oxygen deficiency co-treated with Carbon Dioxide] results in increased expression of CAMK2B protein] (PMID 24718106)
- [Oxygen deficiency co-treated with Carbon Dioxide] results in increased expression of CAMK2B protein (PMID 24718106)
- ifenprodil inhibits the reaction [[Oxygen deficiency co-treated with Carbon Dioxide] results in decreased phosphorylation of CREB1 protein] (PMID 24718106)
- Lovastatin inhibits the reaction [[Oxygen deficiency co-treated with Carbon Dioxide] results in decreased phosphorylation of CREB1 protein] (PMID 24718106)
- [Oxygen deficiency co-treated with Carbon Dioxide] results in decreased phosphorylation of CREB1 protein (PMID 24718106)
- ifenprodil inhibits the reaction [[Oxygen deficiency co-treated with Carbon Dioxide] results in increased expression of DLG3 protein] (PMID 24718106)
- Lovastatin inhibits the reaction [[Oxygen deficiency co-treated with Carbon Dioxide] results in increased expression of DLG3 protein] (PMID 24718106)
- [Oxygen deficiency co-treated with Carbon Dioxide] results in increased expression of DLG3 protein (PMID 24718106)
- ifenprodil inhibits the reaction [[Oxygen deficiency co-treated with Carbon Dioxide] results in increased expression of GRIN2B protein] (PMID 24718106)
- Lovastatin inhibits the reaction [[Oxygen deficiency co-treated with Carbon Dioxide] results in increased expression of GRIN2B protein] (PMID 24718106)
- [Oxygen deficiency co-treated with Carbon Dioxide] results in increased expression of GRIN2B protein (PMID 24718106)
- 3-n-butylphthalide promotes the reaction [Carbon Dioxide results in increased expression of IL2 mRNA] (PMID 37661366)
- 3-n-butylphthalide promotes the reaction [Carbon Dioxide results in increased expression of IL2 protein] (PMID 37661366)
- ifenprodil inhibits the reaction [[Oxygen deficiency co-treated with Carbon Dioxide] results in decreased phosphorylation of MAPK1 protein] (PMID 24718106)
- Lovastatin inhibits the reaction [[Oxygen deficiency co-treated with Carbon Dioxide] results in decreased phosphorylation of MAPK1 protein] (PMID 24718106)
- notoginsenoside R1 inhibits the reaction [[Oxygen deficiency co-treated with Carbon Dioxide] results in increased expression of MAPK1 mRNA] (PMID 25004876)
- notoginsenoside R1 inhibits the reaction [[Oxygen deficiency co-treated with Carbon Dioxide] results in increased phosphorylation of MAPK1 protein] (PMID 25004876)
- [Oxygen deficiency co-treated with Carbon Dioxide] results in decreased phosphorylation of MAPK1 protein (PMID 24718106)
- [Oxygen deficiency co-treated with Carbon Dioxide] results in increased expression of MAPK1 mRNA (PMID 25004876)
- [Oxygen deficiency co-treated with Carbon Dioxide] results in increased phosphorylation of MAPK1 protein (PMID 25004876)
- ifenprodil inhibits the reaction [[Oxygen deficiency co-treated with Carbon Dioxide] results in decreased phosphorylation of MAPK3 protein] (PMID 24718106)
- Lovastatin inhibits the reaction [[Oxygen deficiency co-treated with Carbon Dioxide] results in decreased phosphorylation of MAPK3 protein] (PMID 24718106)
- notoginsenoside R1 inhibits the reaction [[Oxygen deficiency co-treated with Carbon Dioxide] results in increased expression of MAPK3 mRNA] (PMID 25004876)
- notoginsenoside R1 inhibits the reaction [[Oxygen deficiency co-treated with Carbon Dioxide] results in increased phosphorylation of MAPK3 protein] (PMID 25004876)
- [Oxygen deficiency co-treated with Carbon Dioxide] results in decreased phosphorylation of MAPK3 protein (PMID 24718106)
- [Oxygen deficiency co-treated with Carbon Dioxide] results in increased expression of MAPK3 mRNA (PMID 25004876)
- [Oxygen deficiency co-treated with Carbon Dioxide] results in increased phosphorylation of MAPK3 protein (PMID 25004876)
- SLC9A1 protein affects the susceptibility to Carbon Dioxide (PMID 16831598)
- ifenprodil inhibits the reaction [[Oxygen deficiency co-treated with Carbon Dioxide] results in increased expression of SYNGAP1 protein] (PMID 24718106)
- Lovastatin inhibits the reaction [[Oxygen deficiency co-treated with Carbon Dioxide] results in increased expression of SYNGAP1 protein] (PMID 24718106)
- [Oxygen deficiency co-treated with Carbon Dioxide] results in increased expression of SYNGAP1 protein (PMID 24718106)
- TRPV1 protein affects the susceptibility to Carbon Dioxide (PMID 16831598)

Effects on cell and tissue processes:
- [[Lactic Acid co-treated with Pyruvic Acid co-treated with Palmitic Acid] results in increased detection of carbon dioxide] which results in increased abundance of Carbon Dioxide, in Liver (PMID 37217012)
- 3-n-butylphthalide inhibits the reaction [Carbon Dioxide results in decreased learning or memory], in Brain (PMID 37661366)
- Carbon Dioxide results in decreased learning or memory, in Brain (PMID 37661366)
- [notoginsenoside R1 co-treated with U 0126] inhibits the reaction [[Oxygen deficiency co-treated with Carbon Dioxide] results in increased positive regulation of vasoconstriction], in Pulmonary Artery (PMID 25004876)
- notoginsenoside R1 inhibits the reaction [[Oxygen deficiency co-treated with Carbon Dioxide] results in increased positive regulation of vasoconstriction], in Pulmonary Artery (PMID 25004876)
- [Oxygen deficiency co-treated with Carbon Dioxide] results in increased positive regulation of vasoconstriction, in Pulmonary Artery (PMID 25004876)
- [Rotenone results in decreased tricarboxylic acid cycle] which results in decreased chemical synthesis of Carbon Dioxide, in Liver, Hepatocytes, Cells, Cultured (PMID 31974165)
- Carbon Dioxide deficiency results in increased vasoconstriction, in Cerebral Cortex, Arterioles (PMID 3142892)
- Dipyridamole inhibits the reaction [Carbon Dioxide deficiency results in increased vasoconstriction], in Cerebral Cortex, Arterioles (PMID 3142892)
- Theophylline promotes the reaction [Carbon Dioxide deficiency results in increased vasoconstriction], in Cerebral Cortex, Arterioles (PMID 3142892)
- Carbon Dioxide results in increased vasodilation, in Cerebral Cortex, Blood Vessels (PMID 19285493)
